Pathway figure: Functional implications of Cav2.3 R-type VGCC in cellular epileptiform activity, excitotoxicity and thetagenesis
Paper: Review: Cav2.3 R-type Voltage-Gated Ca2+ Channels - Functional Implications in Convulsive and Non-convulsive Seizure Activity . Carola Wormuth, et al. Open Neurol J. 2016;10:99-126. PMC5080872, F3

Caption: Functional implications of Cav2.3 R-type VGCC in cellular epileptiform activity, excitotoxicity and thetagenesis. Cav2.3 mediated Ca2+ influx triggers varies intracellular cascades. One cascade mediates the activation of cyclic-nucleotide gated channels leading to plateau potentials and superimposed bursting. Associated hyperexcitability and Ca2+ overload can result in excitotoxicity and neuronal apoptosis. Note that Cav2.3 Ca2+ channels are modulated by muscarinic signaling. The G αq11, DAG and PKC pathway was reported to be associated with thetagenesis as well (reprinted from []).
